USP17L2 (ubiquitin specific peptidase 17-like 2)
Signalling relations curated in SPIKE. Organism: Homo sapiens.

Downstream: USP17L2 activates (+) CDC25A by deubiqitination [Pereg 2010, PMID 20228808]